MNXR103889: RE3409

Reaction: (9Z,12Z)-octadecadienoate (MNXM1108069) + O2 (MNXM735438) = (11S)-hydroperoxy-(9Z,12Z)-octadecadienoate (MNXM4154)
Mass and charge balanced.
EC numbers: 1.13.11.45 (linoleate 11-lipoxygenase)

The same reaction in each source database:
- BiGG RE3409C (RE3409): 11-HpODE = O2 O2 + Linoleic acid (all cis C18:2) n-6
- KEGG R05718 (linoleate:oxygen 11S-oxidoreductase): Linoleate + Oxygen <=> (9Z,12Z)-(11S)-11-Hydroperoxyoctadeca-9,12-dienoic acid
- MetaCyc 1.13.11.45-RXN: linoleate + dioxygen => (11S)-HPODE
- Rhea 18993: (9Z,12Z)-octadecadienoate + O2 = (11S)-hydroperoxy-(9Z,12Z)-octadecadienoate
- SABIO-RK 5312: O2 + Linoleate = (9Z,12Z)-(11S)-11-Hydroperoxyoctadeca-9,12-dienoate
- ModelSEED rxn03984 (linoleate:oxygen 11S-oxidoreductase; R05718; linoleate 11-lipoxygenase; linoleate dioxygenase, manganese lipoxygenase): O2 + Linoleate = (9Z,12Z)-(11S)-11-Hydroperoxyoctadeca-9,12-dienoate
- ModelSEED rxn42582: O2 + Linoleate = linoleic acid hydroperoxide
- VMH RE3409C: O2 + linoleate => 11-HpODE
